Targetable pathways in ESR1 mutant cells identified in preclinical studies
ESR1 Mutations in Breast Cancer. Derek Dustin, et al. Cancer. ;125(21):3714-3728. PMC6788940, F2

Targetable pathways in ESR1 mutant cells identified in preclinical studies. GFR signaling through IGF-1R activates the PI3K pathway, which is inhibited with GFR inhibitors or PI3K inhibitors. CDK2 and CDK7 phosphorylate and activate ER. NOTCH, HDACs, BET family proteins, ER coactivators, or ER itself are altered and implicated in resistance of ER mutant cancers. Immunotherapies targeting PD-1 are currently in breast cancer clinical trials. GFRs, growth factor receptors; EnR, endoplasmic reticulum; CoA, coactivator; HDAC, histone deacetylase; MHC, major histocompatibility complex; TCR, T cell receptor

Text mining of the figure suggests these Homo sapiens genes: IGF1, IGF1R, MTOR, CDK2, CDK7
